AP1S2 mutation
KEGG variant 8905v1, Homo sapiens
Type: Loss of function
Gene: AP1S2  AP-1 complex subunit sigma-2 isoform 2

Variations:
mutations; OmimVar: 300629

Networks:
Lysosome biogenesis (nt06550)

Diseases:
Pettigrew syndrome (H03038)

References:
Tarpey PS et al. Mutations in the gene encoding the Sigma 2 subunit of the adaptor protein 1 complex, AP1S2, cause X-linked mental retardation. Am J Hum Genet 79:1119-24 (2006) doi:10.1086/510137
